HSD11B2 (Homo sapiens): relations recorded in HumanCyc
Pathway Commons derived these pairs by rule from the database's reactions. Any PMIDs belong to those reactions, and may not test the pair.

HSD11B2 catalyses a step that follows the step catalysed by HSD17B2 [PMID 23685396, 23856005]; SRD5A1 [PMID 23685396, 23856005]; SRD5A2 [PMID 23856005].
HSD11B2 catalyses a step that precedes the step catalysed by AKR1C3 [PMID 23685396, 23856005]; HSD17B2 [PMID 23685396, 23856005]; HSD17B3 [PMID 23685396, 23856005]; SRD5A1 [PMID 23685396, 23856005]; SRD5A2 [PMID 23685396, 23856005].
HSD11B2 controls consumption of 11beta-hydroxyandrost-4-ene-3,17-dione [PMID 23685396]; 11beta-hydroxytestosterone [PMID 23685396].
HSD11B2 controls production of 11-oxotestosterone [PMID 23685396]; adrenosterone [PMID 23685396].